1,2-diacyl-sn-glycero-3-phosphoethanolamine
===========================================

SwissLipids class SLM:000000239.
Abbreviation: PE
Synonyms: Phosphatidylethanolamine
Parent class: 1,2-diacylglycero-3-phosphoethanolamine
Formula: C7H12NO8PR2
SMILES: [NH3+]CCOP([O-])(=O)OC[C@@H](COC([*])=O)OC([*])=O
ChEBI: CHEBI:64612
Lipid structures in the class: 7064
PMIDs: 15897609, 16478722, 17890783, 18629440, 18772128, 19000777, 19014349, 19454763, 19506037, 20485265, 20727985, 24097981, 2445736, 24706822, 8898203, 9132017, 9575223

Fatty acyl-CoA + 1-acyl-sn-glycero-3-phosphoethanolamine => CoA + 1,2-diacyl-sn-glycero-3-phosphoethanolamine (RHEA:32996), catalysed by ALE1 (Saccharomyces cerevisiae S288c), MBOAT2 (Homo sapiens)
S-adenosyl-L-methionine + 1,2-diacyl-sn-glycero-3-phosphoethanolamine => S-adenosyl-L-homocysteine + H+ + 1,2-diacyl-sn-glycero-3-phospho-N-methylethanolamine (RHEA:11165), catalysed by OPI3 (Saccharomyces cerevisiae S288c), CHO2 (Saccharomyces cerevisiae S288c)
1,2-diacyl-sn-glycero-3-phosphoethanolamine + N-(hexadecanoyl)-sphinganine => 1,2-diacyl-sn-glycerol + N-hexadecanoyl-sphinganine-1-phosphoethanolamine (RHEA:42129), catalysed by SGMS2 (Homo sapiens), SAMD8 (Homo sapiens), SMSr (Drosophila melanogaster)
1,2-diacyl-sn-glycero-3-phosphoethanolamine + N-(hexadecanoyl)-4-hydroxysphinganine => 1,2-diacyl-sn-glycerol + N-hexadecanoyl-4-hydroxysphinganine-1-phosphoethanolamine (RHEA:42145), catalysed by SGMS2 (Homo sapiens), SAMD8 (Homo sapiens), SMSr (Drosophila melanogaster)
1,2-diacyl-sn-glycero-3-phosphoethanolamine => 1,2-diacyl-sn-glycero-3-phosphoethanolamine (RHEA:38896), catalysed by PLSCR1 (Homo sapiens), PLTP (Homo sapiens), MTTP (Homo sapiens), Mtp (Drosophila melanogaster), MTTP (Bos taurus), Mttp (Rattus norvegicus)
H2O + 1,2-diacyl-sn-glycero-3-phosphoethanolamine + ATP => 1,2-diacyl-sn-glycero-3-phosphoethanolamine + phosphate + ADP + H+ (RHEA:36440), catalysed by ATP8A2 (Bos taurus), ABCB4 (Homo sapiens), ABCB1 (Homo sapiens), ABCA4 (Homo sapiens), YOR1 (Saccharomyces cerevisiae S288c), PDR5 (Saccharomyces cerevisiae S288c), Abcb1a (Mus musculus)
L-serine + 1,2-diacyl-sn-glycero-3-phosphoethanolamine => ethanolamine + 1,2-diacyl-sn-glycero-3-phospho-L-serine (RHEA:27607), catalysed by PTDSS1 (Homo sapiens), PTDSS2 (Homo sapiens)
1 1,2-diacyl-sn-glycero-3-phosphocholine + 1 1,2-diacyl-sn-glycero-3-phosphoethanolamine => 1 1-acyl-sn-glycero-3-phosphocholine + 1 H+ + 1 N-acyl-1,2-diacyl-sn-glycero-3-phosphoethanolamine (RHEA:45193), catalysed by HRASLS5 (Homo sapiens), Hrasls5 (Mus musculus)
1 1,2-diacyl-sn-glycero-3-phosphoethanolamine + 1 1,2-diacyl-sn-glycero-3-phosphocholine => 1 H+ + 1 2-acyl-sn-glycero-3-phosphocholine + 1 N-acyl-1,2-diacyl-sn-glycero-3-phosphoethanolamine (RHEA:45189), catalysed by HRASLS5 (Homo sapiens), Hrasls5 (Mus musculus)
Proteins acting on it or on its members in Saccharomyces cerevisiae (strain ATCC 204508 / S288c) (Baker's yeast): ALE1 (Lysophospholipid acyltransferase), OPI3 (Phosphatidyl-N-methylethanolamine N-methyltransferase), CHO2 (Phosphatidylethanolamine N-methyltransferase), YOR1 (Oligomycin resistance ATP-dependent permease YOR1), PDR5 (Pleiotropic ABC efflux transporter of multiple drugs)
Proteins acting on it or on its members in Homo sapiens (Human): MBOAT2 (Membrane-bound glycerophospholipid O-acyltransferase 2), SGMS2 (Phosphatidylcholine:ceramide cholinephosphotransferase 2), PLSCR1 (Phospholipid scramblase 1), ABCB4 (Phosphatidylcholine translocator ABCB4), ABCB1 (ATP-dependent translocase ABCB1), ABCA4 (Retinal-specific phospholipid-transporting ATPase ABCA4), SAMD8 (Sphingomyelin synthase-related protein 1), PTDSS1 (Phosphatidylserine synthase 1), PTDSS2 (Phosphatidylserine synthase 2), PLAAT5 (Phospholipase A and acyltransferase 5), PLTP (Phospholipid transfer protein), MTTP (Microsomal triglyceride transfer protein large subunit)
Proteins acting on it or on its members in Bos taurus (Bovine): ATP8A2 (Phospholipid-transporting ATPase IB), MTTP (Microsomal triglyceride transfer protein large subunit)
Proteins acting on it or on its members in Drosophila melanogaster (Fruit fly): SMSr (Ceramide phosphoethanolamine synthase), Mtp (Microsomal triacylglycerol transfer protein)
Proteins acting on it or on its members in Mus musculus (Mouse): Plaat5 (Phospholipase A and acyltransferase 5), Abcb1a (ATP-dependent translocase ABCB1)
Proteins acting on it or on its members in Rattus norvegicus (Rat): Mttp (Microsomal triglyceride transfer protein large subunit)